Amino acid Metabolism in Dehalococcoides
Subsystem of Islam2010_Dehalococcoides_Metabolism (BioModels MODEL1011080003), a genome-scale metabolic model of Dehalococcoides. It holds 1 reaction and 1 gene.

1. glutamate 5 semialdehyde dehydrogenase (G5SD), EC 1.2.1.41
   L Glutamate 5 phosphate + H + Nicotinamide adenine dinucleotide phosphate reduced → L Glutamate 5 semialdehyde + Nicotinamide adenine dinucleotide phosphate + Phosphate  (cytosol)
   Genes: 342